a holo-[3-methyl-2-oxobutanoyl-carrier protein] (cpd48764) in ModelSEED biochemistry

formula C14H26N3O8PR2S, charge 0; SMILES *[NH2+][C@@H](COP(=O)([O-])OCC(C)(C)[C@@H](O)C(=O)NCCC(=O)NCCS)C(*)=O

MetaCyc Holo-3-methyl-2-oxobutanoyl-Carrier-Proteins

Formed in:
- a D-valyl-[valyl-carrier protein] + an L-valyl-[valyl-carrier protein] + a (2R)-2-hydroxy-3-methylbutanoyl-[3-methyl-2-oxobutanoyl-carrier protein] + an S-lactoyl-[pyruvoyl-carrier protein] <=> 2 H+ + a holo-[3-methyl-2-oxobutanoyl-carrier protein] + a holo-[pyruvoyl-carrier protein] + a holo-[valyl-carrier protein] + D-Hiv-D-Val-L-Lac-L-Val-[valyl-carrier protein] (rxn58841)
Consumed in:
- (3-methyl-2-oxobutanoyl)adenylate + a holo-[3-methyl-2-oxobutanoyl-carrier protein] <=> AMP + H+ + a 3-methyl-2-oxobutanoyl-[3-methyl-2-oxobutanoyl-carrier protein] (rxn57422)
- ATP + NADPH + H+ + 3-Methyl-2-oxobutanoate + a holo-[3-methyl-2-oxobutanoyl-carrier protein] <=> NADP + PPi + AMP + a (2R)-2-hydroxy-3-methylbutanoyl-[3-methyl-2-oxobutanoyl-carrier protein] (rxn58317)